Pathway figure: Labeling pattern from the initial metabolism of [U-13C]glutamate and the labeling pattern from the complete oxidation of these glutamate carbons via the pyruvate recycling pathway and re-entry into the TCA cycle
Paper: Glutamate Pays Its Own Way in Astrocytes. Mary C. McKenna. Front Endocrinol (Lausanne). 2013;4:191. PMC3863760, F1B

Caption: Labeling pattern from the initial metabolism of [U-13C]glutamate and the labeling pattern from the complete oxidation of these glutamate carbons via the pyruvate recycling pathway and re-entry into the TCA cycle. Labeling from the initial entry of [U-13C]glutamate into the TCA cycle is shown inside the dotted line. Note that metabolites generated are also uniformly labeled in all carbons. [Note that any glutamine formed in the cytosol directly from [U-13C]glutamate would also be uniformly labeled [U-13C]glutamine; reaction not shown in this figure]. [U-13C]malate or OAA leaving the TCA cycle would be converted to [U-13C]pyruvate by malic enzyme or the combined action of PEPCK and pyruvate kinase, and would also give rise to [U-13C]lactate. The [U-13C]pyruvate can be converted to [1,2-13C]acetyl CoA which enters the TCA cycle for further oxidation. Any citrate formed from the condensation of the [1,2-13C]acetyl CoA with unlabeled oxaloacetate in the cycle would give rise to [4,5-13C]glutamate and glutamine, and also to both [1,2-13C]aspartate and [3,4-13C]aspartate. These partially labeled glutamate, glutamine, and aspartate molecules can be readily distinguished from the [U-13C]glutamate, glutamine, and aspartate by 13C-NMR spectroscopy. It is very likely that studies of pyruvate recycling from [U-13C]glutamate underestimate the amount of recycling taking place since any citrate formed from the condensation of [1,2-13C]acetyl CoA with [U-13C]OAA formed from the initial entry and metabolism of the glutamate into the TCA cycle give rise to [U-13C]glutamate which can not be distinguished from the precursor. Abbreviations: Glu, glutamate; Gln, glutamine; OAA, oxaloacetate; Asp, aspartate; Lac, lactate; Pyr, pyruvate; ME, malic enzyme; PEPCK, phosphoenolpyruvate carboxykinase.
